# Phentolamine Predicted Metabolism Pathway new (PW176116)

Organism: Homo sapiens
Category: Metabolic

## Description
Metabolites of Phentolamine are predicted with biotransformer.

## Proteins
Cytochrome P450 3A4 (CYP3A4, P08684)

## Compounds and other labels in the diagram
Liver; Phentolamine

## References
PMID 35536252